MNXR158118: 3R 3 Hydroxydecanoyl acyl carrier proteinNADP oxidoreductase

Reaction: 3R 3 Hydroxydecanoyl acyl carrier protein (MNXM1091780) + NADP(+) (MNXM5) = 3 Oxodecanoyl acyl carrier protein (MNXM1091924) + NADPH (MNXM738702)
Not balanced or not checked.
Compounds:
- 3R 3 Hydroxydecanoyl acyl carrier protein (MNXM1091780; biggM:3hdeacp)
- NADP(+) (MNXM5; chebi:58349), C21H25N7O17P3, charge -3, SMILES NC(=O)C1=CC=C[N+]([C@@H]2O[C@H](COP(=O)([O-])OP(=O)([O-])OC[C@H]3O[C@@H](N4C=NC5=C4N=CN=C5N)[C@H](OP(=O)([O-])[O-])[C@@H]3O)[C@@H](O)[C@H]2O)=C1
- 3 Oxodecanoyl acyl carrier protein (MNXM1091924; biggM:3oxdeacp)
- NADPH (MNXM738702; chebi:57783), C21H26N7O17P3, charge -4, SMILES NC(=O)C1=CN([C@@H]2O[C@H](COP(=O)([O-])OP(=O)([O-])OC[C@H]3O[C@@H](N4C=NC5=C4N=CN=C5N)[C@H](OP(=O)([O-])[O-])[C@@H]3O)[C@@H](O)[C@H]2O)C=CC1

The same reaction in each source database:
- BiGG HDER4 (3R 3 Hydroxydecanoyl acyl carrier proteinNADP oxidoreductase): Nicotinamide adenine dinucleotide phosphate + 3R  3 Hydroxydecanoyl acyl carrier protein = H+ + Nicotinamide adenine dinucleotide phosphate - reduced + 3 Oxodecanoyl acyl carrier protein
